Kinetic measurements of one enzymatic reaction
Hordeum vulgare: red chlorophyll catabolite reductase (EC 1.3.7.12), rccR (Q9MTQ6). Source: Partial Purification and Characterization of Red Chlorophyll Catabolite Reductase, a Stroma Protein Involved in Chlorophyll Breakdown (PMID 12223836).
  - forward direction; tissue leaf; rate law Michaelis-Menten; pH 8; concentration(Reduced ferredoxin) 0.24 mg/ml, Km(Red chlorophyll catabolite) 0.000605 M, concentration(Red chlorophyll catabolite) 0 to 0.0006 M, concentration(unknown compound) 0.0045 mg/ml

Reaction: 2 H+ + 2 Reduced ferredoxin + Red chlorophyll catabolite <-> 2 Oxidized ferredoxin + Primary fluorescent chlorophyll catabolite (SABIO-RK)